Pathway figure: Pathogeny of thrombosis in SARS-Cov-2 infection
Paper: Pathogeny of cerebral venous thrombosis in SARS-Cov-2 infection. Cécile Guendouz, et al. Medicine (Baltimore). 2021 Mar 12;100(10):e24708. PMC7969213, F5

Caption: Pathogeny of thrombosis in SARS-Cov-2 infection. Binding of SARS-Cov-2 with the angiotensin converting enzyme 2 (ACE2) receptor on endothelium surface induces 2 pathways: (A) Activation of endothelium infiltrated by leukocytes and damage-associated molecular patterns (DAMPs) leads to immunothrombosis with cytokine storm, leukocyte and platelet recruitment, and activation of coagulation extrinsic pathway followed by intrinsic pathway[]; (B) A rise of the angiotensin II level, pro inflammatory hormone, caused by a decrease of conversion, and increased synthesis due to ACE1 receptor shedding.[] The final goal is overproduction of fibrin and thrombosis, physiologic fibrinolysis leading to D-Dimer production. -: inhibition, a = activated, ACE 1,2 R = angiotensin converting enzyme 1 and 2 receptors, AT = antithrombin, DAMPs = damage-associated molecular patterns, PAI-1 = plasminogen activator inhibitor-1, PC = protein C, PS = protein S, coagulation factors underlined in red are activated, those underlined in grey are inhibited.
